A KEGG ortholog group

Functional classification
* KEGG Orthology (KO) > Not Included in Pathway or Brite > Unclassified: metabolism > Enzymes with EC numbers
* Enzymes > 1. Oxidoreductases > 1.14  Acting on paired donors, with incorporation or reduction of molecular oxygen > 1.14.20  With 2-oxoglutarate as one donor, and the other dehydrogenated > 1.14.20.14  this ortholog

Name of this ortholog: hapalindole-type alkaloid chlorinase
KEGG ortholog K22996
Symbol: ambO5, welO5
EC: 1.14.20.14

References
* Hillwig ML et al. Biosynthesis of ambiguine indole alkaloids in cyanobacterium Fischerella ambigua. ACS Chem Biol 9:372-7 (2014) doi:10.1021/cb400681n
* Hillwig ML and Liu X. A new family of iron-dependent halogenases acts on freestanding substrates. Nat Chem Biol 10:921-3 (2014) doi:10.1038/nchembio.1625
